A drug

Properties:
  Formula: C11H8O2
  Exact mass: 172.0524
  Mol weight: 172.18

Efficacy:
  Hemostatic, Supplement (vitamin K)

Class:
  Blood modifier agent
  DG02016  Hemostatics
  DG02014  Blood coagulation accelerant
  DG01603  Vitamin K

This drug is Menadione (USP).
KEGG drug D02335
Also called: Kappaxin (TN)

Classification:
  Anatomical Therapeutic Chemical (ATC) classification > B BLOOD AND BLOOD FORMING ORGANS > B02 ANTIHEMORRHAGICS > B02B VITAMIN K AND OTHER HEMOSTATICS > B02BA Vitamin K > B02BA02 Menadione
  Drug groups > Blood modifier agent > DG02016  Hemostatics > DG02014  Blood coagulation accelerant > DG01603  Vitamin K > DG00166  Menadione

Comment:
  Vitamin K3
  Same as: C05377
  ATC code: B02BA02
  Chemical structure group: DG00166

Cross-references:
  CAS: 58-27-5
  PubChem: 7849394
  PDB-CCD: VK3[PDBj]
  LigandBox: D02335
  NIKKAJI: J4.591H
